A KEGG ortholog group

[Functional classification]
* KEGG Orthology (KO) > Brite Hierarchies > Protein families: signaling and cellular processes > Proteoglycans
* KEGG Orthology (KO) > Brite Hierarchies > Protein families: signaling and cellular processes > Glycosylphosphatidylinositol (GPI)-anchored proteins
* Proteoglycans > Cell surface proteoglycans > Glypican family (GPI-anchored HSPG)
* Glycosylphosphatidylinositol (GPI)-anchored proteins > Others

The ortholog described above: glypican 2
KEGG ortholog K08108
Symbol: GPC2

[Genes in model organisms]
* Homo sapiens (human): GPC2
* Mus musculus (house mouse): Gpc2
* Rattus norvegicus (rat): Gpc2
* Danio rerio (zebrafish): gpc2
